MNXR146083: Phospholipase A2 (phosphatidate, n-C18:0) (periplasm)

Reaction: octadecanoate + 1-octadecanoyl-sn-glycero-3-phosphate = 1,2-dioctadecanoyl-sn-glycerol 3-phosphate + H2O
Not balanced or not checked.
Compounds:
- octadecanoate (MNXM236; chebi:25629), C18H35O2, charge -1, SMILES CCCCCCCCCCCCCCCCCC(=O)[O-]
- 1-octadecanoyl-sn-glycero-3-phosphate (MNXM734212; chebi:74565), C21H41O7P, charge -2, SMILES CCCCCCCCCCCCCCCCCC(=O)OC[C@@H](O)COP(=O)([O-])[O-]
- 1,2-dioctadecanoyl-sn-glycerol 3-phosphate (MNXM737491; seedM:cpd15526)
- H2O (WATER; mnx:WATER), H2O, charge 0, SMILES [H]O[H]
EC numbers: 3.1.1.4 (phospholipase A2)

The same reaction in each source database:
- ModelSEED rxn09149 (Phospholipase A2 (phosphatidate, n-C18:0) (periplasm); PLIPA2A180pp; Phospholipase A2 (phosphatidate, n-C18:0)): H2O + 1,2-dioctadecanoyl-sn-glycerol 3-phosphate = 2 H+ + ocdca + 1-octadecanoyl-sn-glycerol 3-phosphate
